Pathway: L-lysine biosynthesis via DAP pathway
Organism: Vibrio atlanticus (strain LGP32) (Vibrio splendidus (strain Mel32))

Class: Amino-acid biosynthesis

Sub-pathway: (S)-tetrahydrodipicolinate from L-aspartate
Step 4 of 4: 4-hydroxy-tetrahydrodipicolinate reductase, gene dapB (VS_0460), UniProt B7VJ13, EC 1.17.1.8
  (S)-2,3,4,5-tetrahydrodipicolinate + NAD(+) + H2O = (2S,4S)-4-hydroxy-2,3,4,5-tetrahydrodipicolinate + NADH + H(+) [RHEA:35323]
  (S)-2,3,4,5-tetrahydrodipicolinate + NADP(+) + H2O = (2S,4S)-4-hydroxy-2,3,4,5-tetrahydrodipicolinate + NADPH + H(+) [RHEA:35331]
  Location: Cytoplasm
  Evidence for the pathway: by sequence model

Sub-pathway: LL-2,6-diaminopimelate from (S)-tetrahydrodipicolinate (succinylase route)
Step 3 of 3: Succinyl-diaminopimelate desuccinylase, gene dapE (VS_2301), UniProt B7VIL8, EC 3.5.1.18
  N-succinyl-(2S,6S)-2,6-diaminopimelate + H2O = (2S,6S)-2,6-diaminopimelate + succinate [RHEA:22608]
  Cofactors: Zn(2+), Co(2+)
  Function: Catalyzes the hydrolysis of N-succinyl-L,L-diaminopimelic acid (SDAP), forming succinate and LL-2,6-diaminopimelate (DAP), an intermediate involved in the bacterial biosynthesis of lysine and meso-diaminopimelic acid, an essential component of bacterial cell walls.
  Evidence for the pathway: by sequence model

Sub-pathway: DL-2,6-diaminopimelate from LL-2,6-diaminopimelate
Step 1 of 1: Diaminopimelate epimerase, gene dapF (VS_3047), UniProt B7VMD4, EC 5.1.1.7
  (2S,6S)-2,6-diaminopimelate = meso-2,6-diaminopimelate [RHEA:15393]
  Location: Cytoplasm
  Evidence for the pathway: by sequence model
